Biotransformation rule bt0030: Nitrile -> Carboxylate (EAWAG-BBD)

Aerobic Likelihood: Neutral
EAWAG-BBD Reaction(s):
- Acrylonitrile (C=CC#N) + 2H2O => Acrylate ([O-]C(=O)C=C) + NH3 + H+; catalysed by aliphatic nitrilase (EC 3.5.5.7); reference: Kobayashi M, Yanaka N, Nagasawa T, Yamada H. Biochemistry (1992) 31(37): 9000-7.
- Benzonitrile (N#Cc1ccccc1) + 2H2O => Benzoate ([O-]C(=O)c1ccccc1) + NH4+; catalysed by nitrilase (EC 3.5.5.1); reference: Kobayashi M, Nagasawa T, Yamada H. Eur J Biochem (1989) 182(2): 349-56.
- Bromoxynil (Oc1c(Br)cc(cc1Br)C#N) + 2H2O => 3,5-Dibromo-4-hydroxybenzoate (Oc1c(Br)cc(cc1Br)C([O-])=O) + NH4+; catalysed by bromoxynil-specific nitrilase (EC 3.5.5.6); reference: McBride KE, Kenny JW, Stalker DM. Appl Environ Microbiol (1986) 52(2): 325-30.
- Phenylacetonitrile (N#CCc1ccccc1) + 2H2O => Phenylacetate + NH4+; catalysed by nitrilase (EC 3.5.5.1); reference: Stevenson DE, Feng R, Dumas F, Groleau D, Mihoc A, Storer AC. Biotechnol Appl Biochem (1992) 15(3): 283-302.
Comments:
This rule handles the hydrolysis of a nitrile to a carboxylate. Some such biotransformations involve a primary amide intermediate, which is bypassed in this rule for simplification.
Similarities:
bt0443: Cyanohydrin --> Aldehyde
Enzymes whose known reactions match this rule in silico (enviLink): nitrilase (EC 3.5.5.1); ricinine nitrilase (EC 3.5.5.2); cyanoalanine nitrilase (EC 3.5.5.4); arylacetonitrilase (EC 3.5.5.5); bromoxynil nitrilase (EC 3.5.5.6); aliphatic nitrilase (EC 3.5.5.7).